Organism: Homo sapiens

Complexes listed under this subunit:
[this subunit] x2 [PDB; PDB:2dok, PDB:2hww]

Subunit: SMG6